Organism: Hydrogenovibrio crunogenus (strain DSM 25203 / XCL-2) (Thiomicrospira crunogena)

Member: tRNA (guanine-N(7)-)-methyltransferase, gene trmB (Tcr_0119), UniProt Q31JF8, EC 2.1.1.33
  guanosine(46) in tRNA + S-adenosyl-L-methionine = N(7)-methylguanosine(46) in tRNA + S-adenosyl-L-homocysteine [RHEA:42708]
  Function: Catalyzes the formation of N(7)-methylguanine at position 46 (m7G46) in tRNA.
  Evidence for the pathway: by sequence model

Pathway: N(7)-methylguanine-tRNA biosynthesis (trna modification) in Hydrogenovibrio crunogenus (strain DSM 25203 / XCL-2) (Thiomicrospira crunogena).
